RALB (Homo sapiens): relations recorded in NCI Pathway Interaction Database
Pathway Commons derived these pairs by rule from the database's reactions. Any PMIDs belong to those reactions, and may not test the pair.

RALB controls phosphorylation of MAPK10 [PMID 8878481, 9362518, 10318845, 10748139, 11279271, 11389443 and 19 more]; MAPK8 [PMID 8878481, 9362518, 10318845, 10748139, 11279271, 11389443 and 19 more]; MAPK9 [PMID 8878481, 9362518, 10318845, 10748139, 11279271, 11389443 and 19 more].